MNXR201722: reaction in the MetaNetX namespace

Reaction: urate [side 1] + Na(+) [side 2] = urate [side 2] + Na(+) [side 1]
Mass and charge balanced. Transport between compartments.
Compounds:
- urate (MNXM1105965; chebi:17775), C5H4N4O3, charge 0, SMILES O=C1NC(=O)C2=C(N1)NC(=O)N2
- Na(+) (MNXM27; chebi:29101), Na, charge 1, SMILES [Na+]

The same reaction in each source database:
- Rhea 72383: urate(in) + Na(+)(out) = urate(out) + Na(+)(in)
